Pls3 (MGI:MGI:104807)
Organism: Mus musculus
Type: Gene Ontology causal activity model

Other statements:
- Pls3 (located in cytoplasm) [direct assay: PMID 7655078]